Organism: Rhizobium sp. NGR234
Source: RegPrecise 3
Regulator type: Transcription factor
Size: 7 genes in 2 operons
Method: comparative genomics reconstruction; positions are relative to the first gene's start codon

Regulated operons:
Operon rhiL
  Sites: GTATGAAAATGTTTTCATCA at -175 (score 6); TTATGAAAAAGTTTTCATGA at -32 (score 5.9)
  rhiL (NGR_b17670): Putatuve rhamnogalacturonides ABC transporter, substrate-binding protein
Operon rhiX-rhiN-pgl-rhiK-rhiG-rhiF
  Sites: TCATGAAAACTTTTTCATAA at -182 (score 5.9); TGATGAAAACATTTTCATAC at -39 (score 6)
  rhiX (NGR_b17680): hypothetical protein
  rhiN (NGR_b17690): Rhamnogalacturonyl hydrolase (EC 3.2.1.172)
  pgl (NGR_b17700): Polygalacturonase (EC 3.2.1.15)
  rhiK (NGR_b17710): Putatuve rhamnogalacturonides ABC transporter, ATP-binding protein
  rhiG (NGR_b17720): Putatuve rhamnogalacturonides ABC transporter, permease component 2
  rhiF (NGR_b17730): Putatuve rhamnogalacturonides ABC transporter, permease component 1

Regulon: RhiR regulon
Biological process: Rhamnogalacturonides utilization
Effector: Rhamogalacturonate oligosaccharides
Regulator family: LacI
Regulator locus tag: NGR_b17740
Regulog: RhiR - Rhizobiales
